ZER1
Organism: Homo sapiens

Complexes listed under this subunit:
- ZER1 x2 [PDB; PDB:7ep5, PDB:7xyt, PDB:7xyu, PDB:7ep4, PDB:7xys]